Caption: DEGs and DEMs involved in glutathione biosynthesis (A), amino acid biosynthesis (B), and shikimic acid (C) metabolism pathway in response to atrazine stress. The rectangles are divided into two equal parts, the left part represents DEGs or DEMs in GA2, whereas the right part represents DEGs or DEMs in LG31. The colors in the rectangles represent the genes or metabolites that were regulated under atrazine stress (red indicates upregulation; black indicates no changes; and green indicates downregulation). GCLC, glutamate cysteine ligase catalytic subunit; GSS, glutathione synthase; GST, glutathione S-transferase; GGT, γ-glutamyltranspeptidase; G6PDH, glucose-6-phosphate 1-dehydrogenase; ToGT1, scopoletin glucosyltransferase; C3′H, 5-o-(4-coumaroyl)-D-quinate 3′-monooxygenase; NAGS2, N-acetyl-L-glutamate synthetase; ArgC, N-acetyl-gamma-glutamyl-phosphate reductase; P5CS, delta-1-pyrroline-5-carboxylate synthetase; P5CR, pyrroline-5-carboxylate reductase.
Paper: Integration of Metabolomics and Transcriptomics for Investigating the Tolerance of Foxtail Millet (Setaria italica) to Atrazine Stress. Lifang Sun, et al. Front Plant Sci. 2022;13:890550. PMC9226717, F5
Pathway figure: Integration of Metabolomics and Transcriptomics for Investigating the Tolerance of Foxtail Millet (Setaria italica) to Atrazine Stress
